# GART family; Aldehyde dehydrogenase
Organism: Homo sapiens
Source: UniProt family, family

Members (2):
1. ALDH1L1, ALDH1L2